Organism: Aeromonas salmonicida subsp. salmonicida A449
Source: RegPrecise 3
Regulator type: Transcription factor
Regulation mode: repressor
Size: 1 genes in 1 operons
Method: comparative genomics reconstruction; positions are relative to the first gene's start codon

Regulated operons:
Operon rbsD
  Site: TGACGCAACCGGTTGCGTAA at -75 (score 5.4)
  rbsD (ASA_1971): D-ribose pyranase (D-ribose mutarotase) (EC 5.5.1.n1)

Regulon: RbsR regulon
Biological process: Ribose utilization
Effector: Ribose
Regulator family: LacI
Regulator locus tag: ASA_1966
Regulog: RbsR - Psychromonadaceae/Aeromonadales
